8-demethyl-8-(methylamino)riboflavin + S-adenosyl-L-methionine = roseoflavin + S-adenosyl-L-homocysteine + H(+)
Rhea reaction RHEA:53420

Left side:
- 8-demethyl-8-(methylamino)riboflavin [8-demethyl-8-(methylamino)riboflavin(1−)]: CHEBI:136520; formula C17H20N5O6, charge -1; SMILES CNc1cc2c(cc1C)nc1c(=O)[n-]c(=O)nc-1n2C[C@H](O)[C@H](O)[C@H](O)CO
- S-adenosyl-L-methionine [S-adenosyl-L-methionine zwitterion]: CHEBI:59789; formula C15H23N6O5S, charge 1; SMILES C[S+](CC[C@H]([NH3+])C(=O)[O-])C[C@H]1O[C@@H](n2cnc3c(N)ncnc32)[C@H](O)[C@@H]1O
Right side:
- roseoflavin [roseoflavin(1−)]: CHEBI:136521; formula C18H22N5O6, charge -1; SMILES Cc1cc2nc3c(=O)[n-]c(=O)nc-3n(C[C@H](O)[C@H](O)[C@H](O)CO)c2cc1N(C)C
- S-adenosyl-L-homocysteine [S-adenosyl-L-homocysteine zwitterion]: CHEBI:57856; formula C14H20N6O5S, charge 0; SMILES Nc1ncnc2c1ncn2[C@@H]1O[C@H](CSCC[C@H]([NH3+])C(=O)[O-])[C@@H](O)[C@H]1O
- H(+) [hydron]: CHEBI:15378; formula H, charge 1; SMILES [H+]
Reaction SMILES (left to right): CNC1=CC2=C(C=C1C)N=C1C(=O)[N-]C(=O)N=C1N2C[C@H](O)[C@H](O)[C@H](O)CO.C[S+](CC[C@H]([NH3+])C(=O)[O-])C[C@H]1O[C@@H](N2C=NC3=C2N=CN=C3N)[C@H](O)[C@@H]1O>>CC1=CC2=C(C=C1N(C)C)N(C[C@H](O)[C@H](O)[C@H](O)CO)C1=NC(=O)[N-]C(=O)C1=N2.NC1=NC=NC2=C1N=CN2[C@@H]1O[C@H](CSCC[C@H]([NH3+])C(=O)[O-])[C@@H](O)[C@H]1O.[H+]
Status: approved, chemically balanced.
Cross-references: MetaCyc RXN-18504; KEGG R11780
Comment: RHEA:53420 part-of RHEA:51944

Literature: PMID:21911488, PMID:26913589
